Organism: Escherichia coli K-12 MG1655
General function: transport
Specific function: Forms an efflux pump with AaeB.

Gene Ontology:
Function: carboxylic acid transport; integral component of membrane; plasma membrane; transmembrane transport; transport

Protein: p-hydroxybenzoic acid efflux pump subunit AaeA (aaeA, b3241, UniProt P46482)